Regulon: RbsR regulon
Organism: Clostridium novyi NT
Source: RegPrecise 3
Regulator type: Transcription factor
Regulation mode: repressor
Size: 6 genes in 1 operons
Method: comparative genomics reconstruction; positions are relative to the first gene's start codon
Biological process: Ribose utilization
Effector: Ribose
Regulator family: LacI
Regulator locus tag: NT01CX_0161
Regulog: RbsR - Clostridia-1

Regulated operons:
Operon rbsK-rbsD-rbsA-rbsC-rbsB-rbsR
  Site: TAATTTAACCGGTTAAATTA at -65 (score 6.5)
  rbsK (NT01CX_0166): Ribokinase (EC 2.7.1.15)
  rbsD (NT01CX_0165): D-ribose pyranase (D-ribose mutarotase) (EC 5.5.1.n1)
  rbsA (NT01CX_0164): Ribose ABC transport system, ATP-binding protein RbsA (TC 3.A.1.2.1)
  rbsC (NT01CX_0163): Ribose ABC transport system, permease protein RbsC (TC 3.A.1.2.1)
  rbsB (NT01CX_0162): Ribose ABC transport system, periplasmic ribose-binding protein RbsB (TC 3.A.1.2.1)
  rbsR (NT01CX_0161): Ribose operon transcriptional regulator, LacI family
